A drug

Properties
  Formula: C20H17ClN2O3
  Exact mass: 368.0928
  Mol weight: 368.81

Efficacy
  Minor tranquilizer

Pathways of the targets
  Neuroactive ligand-receptor interaction (hsa04080)
  GABAergic synapse (hsa04727)

Interactions
  Drug interaction

Class
  Neuropsychiatric agent
  DG01914  Anxiolytics, benzodiazepine derivatives

This drug is Ketazolam (USAN/INN).
KEGG drug D04650

Classification
  Anatomical Therapeutic Chemical (ATC) classification > N NERVOUS SYSTEM > N05 PSYCHOLEPTICS > N05B ANXIOLYTICS > N05BA Benzodiazepine derivatives > N05BA10 Ketazolam
  Drug groups > Neuropsychiatric agent > DG01914  Anxiolytics, benzodiazepine derivatives
  Target-based classification of drugs > Ion channels > Ligand-gated ion channels > GABA (ionotropic) > GABR
  Narcotics and psychotropics in Japan [br08308.html] > Psychotropics by Cabinet order Article 3 (78 substances)

Comment
  Benzodiazepine derivative
  ATC code: N05BA10

Cross-references
  CAS: 27223-35-4
  PubChem: 47206493
  LigandBox: D04650
  J-GLOBAL: J10.725E
